# Deleted entry
EC 3.1.1.18
